FCN1: pathway-derived functional interactions
Reactome functional interaction network. Organism: Homo sapiens.

FCN1 acts on [catalysis] C2, C4A, C4B.
FCN1 is functionally linked, without direction, to [same complex] MASP1, MASP2.